MNXR123751: trans-2-enoyl-CoA reductase (NADPH)

Reaction: phytanoyl-CoA(4-) + NADP(+) = phytenoyl-CoA + H(+) + NADPH
Mass and charge balanced.
Compounds:
- phytanoyl-CoA(4-) (MNXM1104764; vmhM:phytcoa), C41H70N7O17P3S, charge -4, SMILES CC(C)CCC[C@@H](C)CCC[C@@H](C)CCC[C@H](C)CC(=O)SCCN=C([O-])CCN=C([O-])[C@H](O)C(C)(C)COP(=O)(O)OP(=O)(O)OC[C@H]1O[C@@H](N2C=NC3=C(N)N=CN=C32)[C@H](O)[C@@H]1OP(=O)([O-])[O-]
- NADP(+) (MNXM5; chebi:58349), C21H25N7O17P3, charge -3, SMILES NC(=O)C1=CC=C[N+]([C@@H]2O[C@H](COP(=O)([O-])OP(=O)([O-])OC[C@H]3O[C@@H](N4C=NC5=C4N=CN=C5N)[C@H](OP(=O)([O-])[O-])[C@@H]3O)[C@@H](O)[C@H]2O)=C1
- phytenoyl-CoA (MNXM114546; metacycM:CPD-14928), C41H68N7O17P3S, charge -4, SMILES C/C(=C\C(=O)SCCNC(=O)CCNC(=O)[C@H](O)C(C)(C)COP(=O)([O-])OP(=O)([O-])OC[C@H]1O[C@@H](N2C=NC3=C2N=CN=C3N)[C@H](O)[C@@H]1OP(=O)([O-])[O-])CCC[C@H](C)CCC[C@H](C)CCCC(C)C
- H(+) (MNXM1; mnx:PROTON), H, charge 1, SMILES [H+]
- NADPH (MNXM738702; chebi:57783), C21H26N7O17P3, charge -4, SMILES NC(=O)C1=CN([C@@H]2O[C@H](COP(=O)([O-])OP(=O)([O-])OC[C@H]3O[C@@H](N4C=NC5=C4N=CN=C5N)[C@H](OP(=O)([O-])[O-])[C@@H]3O)[C@@H](O)[C@H]2O)C=CC1
EC numbers: 1.3.1.38 (trans-2-enoyl-CoA reductase (NADPH))

The same reaction in each source database:
- MetaCyc RXN66-482: phytenoyl-CoA + NADPH + H+ => phytanoyl-CoA + NADP+
- ModelSEED rxn43077: NADPH + H+ + E-phytenoyl-CoA = NADP + Phytanoyl-CoA
